PADI3 (peptidyl arginine deiminase, type III)
Signalling relations curated in SPIKE. Organism: Homo sapiens.

Upstream: SP1 activates (+) PADI3 by transcription regulation [Dong 2006, PMID 16671893]
Upstream: NFYA activates (+) PADI3 by transcription regulation [Dong 2006, PMID 16671893]